Caption: A schematic representation of the Adverse Outcome Pathway (AOP) framework. An AOP is triggered by a Molecular Initiating Event (MIE), an initial interaction with a biological target (Anchor 1) that leads to a sequential cascade of cellular, tissue and organ responses (Key Events), linked to each other by key event relationship (KER) to result in an adverse outcome (AO) of regulatory relevance.
Paper: Development of the Adverse Outcome Pathway (AOP): Chronic binding of antagonist to N-methyl-d-aspartate receptors (NMDARs) during brain development induces impairment of learning and memory abilities of children. Magdalini Sachana, et al. Toxicol Appl Pharmacol. 2018 Sep 1;354:153-175. PMC6095943, F2
Pathway figure: A schematic representation of the Adverse Outcome Pathway (AOP) framework
